CMP-3-deoxy-D-manno-octulosonate biosynthesis

7 reactions in ModelSEED biochemistry, ordered through shared intermediates.

1. D-arabinose-5-phosphate aldose-ketose-isomerase (rxn01117): D-Arabinose5-phosphate <=> D-Ribulose5-phosphate. EC 5.3.1.13; dG'0 0.6 +/- 0.2 kcal/mol (openTECR)
2. phosphoenolpyruvate:D-arabinose-5-phosphate C-(1-carboxyvinyl)transferase (phosphate-hydrolysing, 2-carboxy-2-oxoethyl-forming) (rxn02331): H2O + Phosphoenolpyruvate + D-Arabinose5-phosphate => Phosphate + 3-Deoxy-D-manno-octulosonate8-phosphate. EC 2.5.1.55, 4.1.2.16; dG'0 -16.8 +/- 0.7 kcal/mol (eQuilibrator)
3. 3-Deoxy-D-manno-octulosonate-8-phosphate 8-phosphohydrolase (rxn02404): H2O + 3-Deoxy-D-manno-octulosonate8-phosphate <=> Phosphate + KDO. EC 3.1.3.45; dG'0 -1.8 +/- 0.5 kcal/mol (eQuilibrator)
4. CTP:3-deoxy-D-manno-octulosonate cytidylyltransferase (rxn02405): CTP + KDO => PPi + CMP-KDO. EC 2.7.7.38
5. unnamed reaction (rxn43142): D-Arabinose5-phosphate <=> D-arabinofuranose 5-phosphate. dG'0 0.1 +/- 0.6 kcal/mol (eQuilibrator)
6. unnamed reaction (rxn43138): H2O + Phosphoenolpyruvate + D-arabinofuranose 5-phosphate => Phosphate + 3-Deoxy-D-manno-octulosonate8-phosphate. EC 2.5.1.55; dG'0 -16.9 +/- 0.4 kcal/mol (eQuilibrator)
7. unnamed reaction (rxn47793): PPi => CTP + KDO. EC 2.7.7.38

Classes: CMP-3-deoxy-D-manno-octulosonate Biosynthesis; CMP-sugar Biosynthesis; Lipopolysaccharide Biosynthesis; Sugar Nucleotide Biosynthesis; Sugar Biosynthesis; Cell Structure Biosynthesis; Carbohydrate Biosynthesis; Fatty Acid and Lipid Biosynthesis

Contained in: superpathway of (Kdo)2-lipid A biosynthesis; superpathway of lipopolysaccharide biosynthesis